Glucose metabolic pathway and mechanism inside cell membrane of microbes through proteins from electron carriers (NADH and FADH) toward electrode: Proteins (A; NADH dehydrogenase, B; ubiquinone, C; coenzyme, D; cytochromes)
Advancement in Benthic Microbial Fuel Cells toward Sustainable Bioremediation and Renewable Energy Production. Mohammad Faisal Umar, et al. Int J Environ Res Public Health. 2021 Apr;18(7):3811. PMC8038680, F4
